# 4-Dimethylamino-L-phenylalanine
KEGG compound C18619

Properties:
* Formula: C11H16N2O2
* Exact mass: 208.1212
* Mol weight: 208.26

Cross-references:
* PubChem: 124489293
* ChEBI: 81870
